MNXR204743: reaction in the MetaNetX namespace

Reaction: dodecanedioyl-CoA + (S)-carnitine + H(+) = O-dodecanedioylcarnitine + CoA
Mass and charge balanced.
Compounds:
- dodecanedioyl-CoA (MNXM1092904; chebi:76315), C33H51N7O19P3S, charge -5, SMILES CC(C)(COP(=O)([O-])OP(=O)([O-])OC[C@H]1O[C@@H](N2C=NC3=C2N=CN=C3N)[C@H](O)[C@@H]1OP(=O)([O-])[O-])[C@@H](O)C(=O)NCCC(=O)NCCSC(=O)CCCCCCCCCCC(=O)[O-]
- (S)-carnitine (MNXM1105736; chebi:11060), C7H15NO3, charge 0, SMILES C[N+](C)(C)C[C@@H](O)CC(=O)[O-]
- H(+) (MNXM1; mnx:PROTON), H, charge 1, SMILES [H+]
- O-dodecanedioylcarnitine (MNXM588353; chebi:74121), C19H35NO6, charge 0, SMILES C[N+](C)(C)C(CCC(=O)[O-])OC(=O)CCCCCCCCCCC(=O)O
- CoA (MNXM727276; chebi:57287), C21H32N7O16P3S, charge -4, SMILES CC(C)(COP(=O)([O-])OP(=O)([O-])OC[C@H]1O[C@@H](N2C=NC3=C2N=CN=C3N)[C@H](O)[C@@H]1OP(=O)([O-])[O-])[C@@H](O)C(=O)NCCC(=O)NCCS

The same reaction in each source database:
- VMH FAOXC12DCc: L-Carnitine + dodecanedioylcoa => Coenzyme A + dodecanedioyl carnitine
- VMH FAOXC12DCx: L-Carnitine + dodecanedioylcoa => Coenzyme A + dodecanedioyl carnitine
